# RNF183
Type: protein
Organism: Homo sapiens
Identifier: Q96D59
Protein name: E3 ubiquitin-protein ligase RNF183

Targets:
- RNF183 destabilizes ATP1B1 by polyubiquitination. PMID 31732153
- RNF183 destabilizes TNFRSF10B by polyubiquitination. PMID 31889078
- RNF183 destabilizes BCL2L1 by ubiquitination. PMID 29507230